Ortholog: small subunit ribosomal protein S36
KEGG ortholog K17414
Symbol: MRPS36, KGD4

Pathways:
* Ribosome (map03010)

Functional classification:
* KEGG Orthology (KO) > Brite Hierarchies > Protein families: genetic information processing > Ribosome
* Ribosome > Ribosomal proteins > Mitochondria/ Chloroplast > Small subunit
* Ribosomal proteins [br01610.html] > Ribosomal proteins in prokaryotes and eukaryotes

Genes in model organisms:
* Homo sapiens (human): KGD4
* Mus musculus (house mouse): Kdg4
* Drosophila melanogaster (fruit fly): CG44242
* Rattus norvegicus (rat): Kgd4
* Danio rerio (zebrafish): kgd4

Cross-references:
* GO: 0005763

References:
* Cavdar Koc E et al. The small subunit of the mammalian mitochondrial ribosome. Identification of the full complement of ribosomal proteins present. J Biol Chem 276:19363-74 (2001) PMID:11279123
